Automatic matches of the figure's words to Homo sapiens gene names (unchecked): DHPS, FPGS, DHFR

Caption: Drug action on folate synthesis is shown in blue. Both trimethoprim and sulfonamides are considered ‘inhibitors’ of enzymes in the folate synthesis pathway, but while trimethoprim inhibits catalysis by competing with dihydrofolic acid for binding to Dihydrofolate reductase (DHFR), sulfonamides compete with para-aminobenzoic acid for binding to Dihydropteroate synthase (DHPS) and, rather than preventing catalysis, are covalently linked by DHPS to the substrate pteridine diphosphate. Our data () and mathematical analysis () show that this mechanistic distinction between flux inhibition or flux diversion leads to resistance by target overexpression for trimethoprim but not for sulfonamides. HPPK: 6-hydroxymethyl-7,8-dihydropterin pyrophosphokinase; ADCL: Aminodeoxy-chorismate lyase; FPGS: Folylpolyglutamate synthetase.
Paper: Opposing effects of target overexpression reveal drug mechanisms. Adam C. Palmer, et al. Nat Commun. ;5:4296-4296. PMC4408919, Figure 3
Pathway figure: Opposing effects of target overexpression reveal drug mechanisms
